Outcomes of this investigation are visually presented schematically, illustrating the influence of isoflavones extracted from Trifolium pretense
Synergistic inhibitory effects of Trifolium pratense L. extract and doxorubicin on 4T1 tumor-bearing mice are mediated via targeting the Wnt/β-catenin pathway and reversal of epithelial-mesenchymal transition. Saeed khazayel, et al. Avicenna J Phytomed. 2025;15(5). PMC12441188, F8

The outcomes of this investigation are visually presented schematically, illustrating the influence of isoflavones extracted from Trifolium pretense. The isoflavonoids were observed to exert a downregulatory effect on the Wnt/β-catenin pathway, leading to the reversal of epithelial-mesenchymal transition (EMT). This reversal was achieved by inhibiting the binding of WNTs to their respective receptors, while simultaneously enhancing the expression of the Kerman receptor, Arhgap17, and E-cadherin. Additionally, the isoflavones were found to decrease the quantity of β-catenin protein

Possible Homo sapiens genes, matched automatically to the figure's text: DKK1, LRP6, LRP5, KREMEN1, APC, MYC, CDH1
